Thiamine metabolism (pathway)

ModelSEED model template for mycobacteria. Each reaction is followed by the functional roles that bring it into a model.

ATP + 4-Amino-5-phosphomethyl-2-methylpyrimidine <=> ADP + 4-Amino-2-methyl-5-diphosphomethylpyrimidine (rxn03108; conditional)
  requires: Hydroxymethylpyrimidine phosphate kinase ThiD (EC 2.7.4.7) OR phosphomethylpyrimidine kinase (EC 2.7.4.7)
L-Cysteine + C15811 <=> L-Alanine + C15812 (rxn07292; conditional)
  requires: Cysteine desulfurase, mitochondrial precursor (EC 2.8.1.7)
Glycine => 2 H+ + Iminoglycine (rxn07295; conditional)
  requires: Glycine oxidase ThiO (EC 1.4.3.19)
2-[(2R,5Z)-2-Carboxy-4-methylthiazol-5(2H)-ylidene]ethyl phosphate => 2-(2-Carboxy-4-methylthiazol-5-yl)ethyl phosphate (rxn16823; gapfilling)
2 H+ + 4-Amino-2-methyl-5-diphosphomethylpyrimidine + 2-(2-Carboxy-4-methylthiazol-5-yl)ethyl phosphate => CO2 + PPi + Thiamine phosphate (rxn23042; gapfilling)
ATP + H+ + Thiamine phosphate <=> ADP + TPP (rxn00438; conditional)
  requires: Thiamine-monophosphate kinase (EC 2.7.4.16)
H2O + TPP <=> Phosphate + 2 H+ + Thiamine phosphate (rxn00436; conditional)
ATP + Thiamin <=> ADP + H+ + Thiamine phosphate (rxn01538; conditional)
  requires: Thiamine kinase (EC 2.7.1.89)
O2 + Thiamin <=> H2O2 + Thiamine aldehyde (rxn00026; conditional)
  requires: thiamine oxidase (EC 1.1.3.23)
H2O + O2 + Thiamine aldehyde <=> H2O2 + H+ + Thiamin acetic acid (rxn00052; conditional)
  requires: thiamine oxidase (EC 1.1.3.23)
S-Adenosyl-L-methionine + AIR <=> Formate + L-Methionine + 2 H+ + CO + 4-Amino-5-phosphomethyl-2-methylpyrimidine + 5'-Deoxyadenosine (rxn20643; gapfilling)
O2 + Glycine => H2O2 + Iminoglycine (rxn23045; gapfilling)
ATP + TPP <=> ADP + Thiamin triphosphate (rxn00437; conditional)
  requires: thiamine diphosphokinase (EC 2.7.6.2)
H2O + Thiamin triphosphate <=> Phosphate + TPP + H+ (rxn00439; conditional)
ATP + Thiamin <=> AMP + TPP (rxn00440; conditional)
  requires: Thiamin pyrophosphokinase (EC 2.7.6.2) OR thiamine diphosphokinase (EC 2.7.6.2)
H2O + Thiamin => H+ + Toxopyrimidine + 4-Methyl-5--2-hydroxyethyl-thiazole (rxn01537; conditional)
  requires: Thiaminase II (EC 3.5.99.2) involved in salvage of thiamin pyrimidine moiety
ATP + 4-Methyl-5--2-hydroxyethyl-thiazole <=> ADP + H+ + 4-Methyl-5--2-phosphoethyl-thiazole (rxn03075; conditional)
  requires: Hydroxyethylthiazole kinase (EC 2.7.1.50)
H+ + 4-Methyl-5--2-phosphoethyl-thiazole + 4-Amino-2-methyl-5-diphosphomethylpyrimidine <=> PPi + Thiamine phosphate (rxn02305; conditional)
  requires: Thiamin-phosphate synthase ThiN (EC 2.5.1.3) OR Thiamin-phosphate pyrophosphorylase (EC 2.5.1.3) OR thiamine-phosphate diphosphorylase (EC 2.5.1.3)
H2O + Thiamine phosphate => Phosphate + Thiamin (rxn01539; conditional)
Thiamin + Pyridine <=> Heteropyrithiamine + 4-Methyl-5--2-hydroxyethyl-thiazole (rxn02055; conditional)